CTP biosynthesis via de novo pathway in Mycobacterium tuberculosis (strain ATCC 25177 / H37Ra)

Class: Pyrimidine metabolism

Sub-pathway: UDP from UMP (UMPK route)
Step 1 of 1: Uridylate kinase, gene pyrH (MRA_2908), UniProt A5U6N8, EC 2.7.4.22
  UMP + ATP = UDP + ADP [RHEA:24400]
  Regulation: Inhibited by UTP.
  Location: Cytoplasm
  Evidence for the pathway: by sequence model

Sub-pathway: CTP from UDP
Step 2 of 2: CTP synthase, gene pyrG (MRA_1708), UniProt A5U357, EC 6.3.4.2
  UTP + L-glutamine + ATP + H2O = CTP + L-glutamate + ADP + phosphate + 2 H(+) [RHEA:26426]
  L-glutamine + H2O = L-glutamate + NH4(+) [RHEA:15889]
  UTP + NH4(+) + ATP = CTP + ADP + phosphate + 2 H(+) [RHEA:16597]
  Regulation: Allosterically activated by GTP, when glutamine is the substrate; GTP has no effect on the reaction when ammonia is the substrate. The allosteric effector GTP functions by stabilizing the protein conformation that binds the tetrahedral intermediate(s) formed during glutamine hydrolysis. Inhibited by the product CTP, via allosteric rather than competitive inhibition.
  Evidence for the pathway: by sequence model
